Heterotrimeric GPCR signaling pathway (through G alpha i and pertussis toxin) ( GPCR signaling (pertussis toxin) ) (part 1 of 13)
Source: INOH, through Pathway Commons. Organism: Homo sapiens.
Pathway Commons derived these pairs by rule from the database's reactions. Any PMIDs belong to those reactions, and may not test the pair. Where INOH names a whole class, such as kinases, every member is listed, tested or not.

Relations between its molecules:
- Found in complexes with one another: ADORA1, GNAI1, GNB3, GNGT2 [PMID 14734786, 25733868].
- Found in complexes with one another: ADORA1, GNAI2, GNB5, GNGT2 [PMID 14734786].
- Found in complexes with one another: ADORA1, AGT [PMID 14734786].
- Found in complexes with one another: ADORA1, AREG [PMID 14734786].
- Found in complexes with one another: ADORA1, AVP [PMID 14734786].
- Found in complexes with one another: ADORA1, BDNF [PMID 14734786].
- Found in complexes with one another: ADORA1, BMP10 [PMID 14734786].
- Found in complexes with one another: ADORA1, BMP15 [PMID 14734786].
- Found in complexes with one another: ADORA1, BMP2 [PMID 14734786].
- Found in complexes with one another: ADORA1, BMP3 [PMID 14734786].
- Found in complexes with one another: ADORA1, BMP4 [PMID 14734786].
- Found in complexes with one another: ADORA1, BMP5 [PMID 14734786].
- Found in complexes with one another: ADORA1, BMP6 [PMID 14734786].
- Found in complexes with one another: ADORA1, BMP7 [PMID 14734786].
- Found in complexes with one another: ADORA1, BMP8B [PMID 14734786].
- Found in complexes with one another: ADORA1, BTC [PMID 14734786].
- Found in complexes with one another: ADORA1, CALCA [PMID 14734786].
- Found in complexes with one another: ADORA1, CALCB [PMID 14734786].
- Found in complexes with one another: ADORA1, CCK [PMID 14734786].
- Found in complexes with one another: ADORA1, CD40LG [PMID 14734786].
- Found in complexes with one another: ADORA1, CD80 [PMID 14734786].
- Found in complexes with one another: ADORA1, CD86 [PMID 14734786].
- Found in complexes with one another: ADORA1, CGA [PMID 14734786].
- Found in complexes with one another: ADORA1, CRH [PMID 14734786].
- Found in complexes with one another: ADORA1, CSF2 [PMID 14734786].
- Found in complexes with one another: ADORA1, CSF3 [PMID 14734786].
- Found in complexes with one another: ADORA1, CXCL8 [PMID 14734786].
- Found in complexes with one another: ADORA1, DBI [PMID 14734786].
- Found in complexes with one another: ADORA1, DHH [PMID 14734786].
- Found in complexes with one another: ADORA1, DLL1 [PMID 14734786].
- Found in complexes with one another: ADORA1, DLL3 [PMID 14734786].
- Found in complexes with one another: ADORA1, DLL4 [PMID 14734786].
- Found in complexes with one another: ADORA1, EDN1 [PMID 14734786].
- Found in complexes with one another: ADORA1, EDN2 [PMID 14734786].
- Found in complexes with one another: ADORA1, EDN3 [PMID 14734786].
- Found in complexes with one another: ADORA1, EGF [PMID 14734786].
- Found in complexes with one another: ADORA1, EPO [PMID 14734786].
- Found in complexes with one another: ADORA1, EREG [PMID 14734786].
- Found in complexes with one another: ADORA1, FASLG [PMID 14734786].
- Found in complexes with one another: ADORA1, FGF1 [PMID 14734786].
- Found in complexes with one another: ADORA1, FGF10 [PMID 14734786].
- Found in complexes with one another: ADORA1, FGF11 [PMID 14734786].
- Found in complexes with one another: ADORA1, FGF13 [PMID 14734786].
- Found in complexes with one another: ADORA1, FGF14 [PMID 14734786].
- Found in complexes with one another: ADORA1, FGF16 [PMID 14734786].
- Found in complexes with one another: ADORA1, FGF17 [PMID 14734786].
- Found in complexes with one another: ADORA1, FGF18 [PMID 14734786].
- Found in complexes with one another: ADORA1, FGF19 [PMID 14734786].
- Found in complexes with one another: ADORA1, FGF2 [PMID 14734786].
- Found in complexes with one another: ADORA1, FGF20 [PMID 14734786].
- Found in complexes with one another: ADORA1, FGF21 [PMID 14734786].
- Found in complexes with one another: ADORA1, FGF22 [PMID 14734786].
- Found in complexes with one another: ADORA1, FGF23 [PMID 14734786].
- Found in complexes with one another: ADORA1, FGF3 [PMID 14734786].
- Found in complexes with one another: ADORA1, FGF4 [PMID 14734786].
- Found in complexes with one another: ADORA1, FGF5 [PMID 14734786].
- Found in complexes with one another: ADORA1, FGF6 [PMID 14734786].
- Found in complexes with one another: ADORA1, FGF7 [PMID 14734786].
- Found in complexes with one another: ADORA1, FGF8 [PMID 14734786].
- Found in complexes with one another: ADORA1, FGF9 [PMID 14734786].
- Found in complexes with one another: ADORA1, FSHB [PMID 14734786].
- Found in complexes with one another: ADORA1, GAL [PMID 14734786].
- Found in complexes with one another: ADORA1, GAST [PMID 14734786].
- Found in complexes with one another: ADORA1, GCG [PMID 14734786].
- Found in complexes with one another: ADORA1, GDF10 [PMID 14734786].
- Found in complexes with one another: ADORA1, GDF11 [PMID 14734786].
- Found in complexes with one another: ADORA1, GDF2 [PMID 14734786].
- Found in complexes with one another: ADORA1, GDF3 [PMID 14734786].
- Found in complexes with one another: ADORA1, GDF5 [PMID 14734786].
- Found in complexes with one another: ADORA1, GDF6 [PMID 14734786].
- Found in complexes with one another: ADORA1, GDF7 [PMID 14734786].
- Found in complexes with one another: ADORA1, GDF9 [PMID 14734786].
- Found in complexes with one another: ADORA1, GDNF [PMID 14734786].
- Found in complexes with one another: ADORA1, GH1 [PMID 14734786].
- Found in complexes with one another: ADORA1, GHRH [PMID 14734786].
- Found in complexes with one another: ADORA1, GIP [PMID 14734786].
- Found in complexes with one another: ADORA1, GNRH1 [PMID 14734786].
- Found in complexes with one another: ADORA1, GRP [PMID 14734786].
- Found in complexes with one another: ADORA1, HBEGF [PMID 14734786].
- Found in complexes with one another: ADORA1, HGF [PMID 14734786].
- Found in complexes with one another: ADORA1, IFNA1 [PMID 14734786].
- Found in complexes with one another: ADORA1, IFNA10 [PMID 14734786].
- Found in complexes with one another: ADORA1, IFNA13 [PMID 14734786].
- Found in complexes with one another: ADORA1, IFNA14 [PMID 14734786].
- Found in complexes with one another: ADORA1, IFNA16 [PMID 14734786].
- Found in complexes with one another: ADORA1, IFNA17 [PMID 14734786].
- Found in complexes with one another: ADORA1, IFNA2 [PMID 14734786].
- Found in complexes with one another: ADORA1, IFNA21 [PMID 14734786].
- Found in complexes with one another: ADORA1, IFNA4 [PMID 14734786].
- Found in complexes with one another: ADORA1, IFNA5 [PMID 14734786].
- Found in complexes with one another: ADORA1, IFNA6 [PMID 14734786].
- Found in complexes with one another: ADORA1, IFNA7 [PMID 14734786].
- Found in complexes with one another: ADORA1, IFNA8 [PMID 14734786].
- Found in complexes with one another: ADORA1, IFNB1 [PMID 14734786].
- Found in complexes with one another: ADORA1, IFNG [PMID 14734786].
- Found in complexes with one another: ADORA1, IFNW1 [PMID 14734786].
- Found in complexes with one another: ADORA1, IGF1 [PMID 14734786].
- Found in complexes with one another: ADORA1, IGF2 [PMID 14734786].
- Found in complexes with one another: ADORA1, IHH [PMID 14734786].
- Found in complexes with one another: ADORA1, IL10 [PMID 14734786].
- Found in complexes with one another: ADORA1, IL11 [PMID 14734786].
- Found in complexes with one another: ADORA1, IL12A [PMID 14734786].
- Found in complexes with one another: ADORA1, IL12B [PMID 14734786].
- Found in complexes with one another: ADORA1, IL13 [PMID 14734786].
- Found in complexes with one another: ADORA1, IL15 [PMID 14734786].
- Found in complexes with one another: ADORA1, IL16 [PMID 14734786].
- Found in complexes with one another: ADORA1, IL17A [PMID 14734786].
- Found in complexes with one another: ADORA1, IL18 [PMID 14734786].
- Found in complexes with one another: ADORA1, IL1A [PMID 14734786].
- Found in complexes with one another: ADORA1, IL1B [PMID 14734786].
- Found in complexes with one another: ADORA1, IL3 [PMID 14734786].
- Found in complexes with one another: ADORA1, IL4 [PMID 14734786].
- Found in complexes with one another: ADORA1, IL5 [PMID 14734786].
- Found in complexes with one another: ADORA1, IL6 [PMID 14734786].
- Found in complexes with one another: ADORA1, IL7 [PMID 14734786].
- Found in complexes with one another: ADORA1, IL9 [PMID 14734786].
- Found in complexes with one another: ADORA1, INHA [PMID 14734786].
- Found in complexes with one another: ADORA1, INHBA [PMID 14734786].
- Found in complexes with one another: ADORA1, INHBB [PMID 14734786].
- Found in complexes with one another: ADORA1, INHBC [PMID 14734786].
- Found in complexes with one another: ADORA1, INHBE [PMID 14734786].
- Found in complexes with one another: ADORA1, INS [PMID 14734786].
- Found in complexes with one another: ADORA1, JAG1 [PMID 14734786].
- Found in complexes with one another: ADORA1, JAG2 [PMID 14734786].
- Found in complexes with one another: ADORA1, KITLG [PMID 14734786].
- Found in complexes with one another: ADORA1, KNG1 [PMID 14734786].
- Found in complexes with one another: ADORA1, LEP [PMID 14734786].
- Found in complexes with one another: ADORA1, LHB [PMID 14734786].
- Found in complexes with one another: ADORA1, LIF [PMID 14734786].
- Found in complexes with one another: ADORA1, LTA [PMID 14734786].
- Found in complexes with one another: ADORA1, MLN [PMID 14734786].
- Found in complexes with one another: ADORA1, MSTN [PMID 14734786].
- Found in complexes with one another: ADORA1, NDP [PMID 14734786].
- Found in complexes with one another: ADORA1, NGF [PMID 14734786].
- Found in complexes with one another: ADORA1, NODAL [PMID 14734786].
- Found in complexes with one another: ADORA1, NPPA [PMID 14734786].
- Found in complexes with one another: ADORA1, NPY [PMID 14734786].
- Found in complexes with one another: ADORA1, NRG1 [PMID 14734786].
- Found in complexes with one another: ADORA1, NRG2 [PMID 14734786].
- Found in complexes with one another: ADORA1, NRG3 [PMID 14734786].
- Found in complexes with one another: ADORA1, NRG4 [PMID 14734786].
- Found in complexes with one another: ADORA1, NTF3 [PMID 14734786].
- Found in complexes with one another: ADORA1, NTF4 [PMID 14734786].
- Found in complexes with one another: ADORA1, OXT [PMID 14734786].
- Found in complexes with one another: ADORA1, PDGFA [PMID 14734786].
- Found in complexes with one another: ADORA1, PDGFB [PMID 14734786].
- Found in complexes with one another: ADORA1, POMC [PMID 14734786].
- Found in complexes with one another: ADORA1, PPY [PMID 14734786].
- Found in complexes with one another: ADORA1, PRL [PMID 14734786].
- Found in complexes with one another: ADORA1, PRLH [PMID 14734786].
- Found in complexes with one another: ADORA1, PYY [PMID 14734786].
- Found in complexes with one another: ADORA1, SCT [PMID 14734786].
- Found in complexes with one another: ADORA1, SHH [PMID 14734786].
- Found in complexes with one another: ADORA1, SST [PMID 14734786].
- Found in complexes with one another: ADORA1, TAC1 [PMID 14734786].
- Found in complexes with one another: ADORA1, TAC3 [PMID 14734786].
- Found in complexes with one another: ADORA1, TGFA [PMID 14734786].
- Found in complexes with one another: ADORA1, TGFB1 [PMID 14734786].
- Found in complexes with one another: ADORA1, TGFB2 [PMID 14734786].
- Found in complexes with one another: ADORA1, TGFB3 [PMID 14734786].
- Found in complexes with one another: ADORA1, THPO [PMID 14734786].
- Found in complexes with one another: ADORA1, TNF [PMID 14734786].
- Found in complexes with one another: ADORA1, TNFSF10 [PMID 14734786].
- Found in complexes with one another: ADORA1, TRH [PMID 14734786].
- Found in complexes with one another: ADORA1, TSHB [PMID 14734786].
- Found in complexes with one another: ADORA1, TXLNA [PMID 14734786].
- Found in complexes with one another: ADORA1, VEGFA [PMID 14734786].
- Found in complexes with one another: ADORA1, VEGFB [PMID 14734786].
- Found in complexes with one another: ADORA1, VEGFC [PMID 14734786].
- Found in complexes with one another: ADORA1, VEGFD [PMID 14734786].
- Found in complexes with one another: ADORA1, VIP [PMID 14734786].
- Found in complexes with one another: ADORA1, WNT1 [PMID 14734786].
- Found in complexes with one another: ADORA1, WNT10A [PMID 14734786].
- Found in complexes with one another: ADORA1, WNT10B [PMID 14734786].
- Found in complexes with one another: ADORA1, WNT11 [PMID 14734786].
- Found in complexes with one another: ADORA1, WNT16 [PMID 14734786].
- Found in complexes with one another: ADORA1, WNT2 [PMID 14734786].
- Found in complexes with one another: ADORA1, WNT2B [PMID 14734786].
- Found in complexes with one another: ADORA1, WNT3 [PMID 14734786].
- Found in complexes with one another: ADORA1, WNT3A [PMID 14734786].
- Found in complexes with one another: ADORA1, WNT4 [PMID 14734786].
- Found in complexes with one another: ADORA1, WNT5A [PMID 14734786].
- Found in complexes with one another: ADORA1, WNT5B [PMID 14734786].
- Found in complexes with one another: ADORA1, WNT6 [PMID 14734786].
- Found in complexes with one another: ADORA1, WNT7A [PMID 14734786].
- Found in complexes with one another: ADORA1, WNT7B [PMID 14734786].
- Found in complexes with one another: ADORA1, WNT8A [PMID 14734786].
- Found in complexes with one another: ADORA1, WNT8B [PMID 14734786].
- Found in complexes with one another: ADORA1, WNT9A [PMID 14734786].
- Found in complexes with one another: ADORA1, WNT9B [PMID 14734786].
- Found in complexes with one another: ADORA2A, GNAI1, GNB3, GNGT2 [PMID 14734786].
- Found in complexes with one another: ADORA2A, GNAI2, GNB5 [PMID 14734786].
- Found in complexes with one another: ADORA2A, AGT [PMID 14734786].
- Found in complexes with one another: ADORA2A, AREG [PMID 14734786].
- Found in complexes with one another: ADORA2A, AVP [PMID 14734786].
- Found in complexes with one another: ADORA2A, BDNF [PMID 14734786].
- Found in complexes with one another: ADORA2A, BMP10 [PMID 14734786].
- Found in complexes with one another: ADORA2A, BMP15 [PMID 14734786].
- Found in complexes with one another: ADORA2A, BMP2 [PMID 14734786].
- Found in complexes with one another: ADORA2A, BMP3 [PMID 14734786].
- Found in complexes with one another: ADORA2A, BMP4 [PMID 14734786].
- Found in complexes with one another: ADORA2A, BMP5 [PMID 14734786].
- Found in complexes with one another: ADORA2A, BMP6 [PMID 14734786].
- Found in complexes with one another: ADORA2A, BMP7 [PMID 14734786].
- Found in complexes with one another: ADORA2A, BMP8B [PMID 14734786].
- Found in complexes with one another: ADORA2A, BTC [PMID 14734786].
- Found in complexes with one another: ADORA2A, CALCA [PMID 14734786].
- Found in complexes with one another: ADORA2A, CALCB [PMID 14734786].
- Found in complexes with one another: ADORA2A, CCK [PMID 14734786].
- Found in complexes with one another: ADORA2A, CD40LG [PMID 14734786].
- Found in complexes with one another: ADORA2A, CD80 [PMID 14734786].
- Found in complexes with one another: ADORA2A, CD86 [PMID 14734786].
- Found in complexes with one another: ADORA2A, CGA [PMID 14734786].
- Found in complexes with one another: ADORA2A, CRH [PMID 14734786].
- Found in complexes with one another: ADORA2A, CSF2 [PMID 14734786].
- Found in complexes with one another: ADORA2A, CSF3 [PMID 14734786].
- Found in complexes with one another: ADORA2A, CXCL8 [PMID 14734786].
- Found in complexes with one another: ADORA2A, DBI [PMID 14734786].
- Found in complexes with one another: ADORA2A, DHH [PMID 14734786].
- Found in complexes with one another: ADORA2A, DLL1 [PMID 14734786].
- Found in complexes with one another: ADORA2A, DLL3 [PMID 14734786].
- Found in complexes with one another: ADORA2A, DLL4 [PMID 14734786].
- Found in complexes with one another: ADORA2A, EDN1 [PMID 14734786].
- Found in complexes with one another: ADORA2A, EDN2 [PMID 14734786].
- Found in complexes with one another: ADORA2A, EDN3 [PMID 14734786].
- Found in complexes with one another: ADORA2A, EGF [PMID 14734786].
- Found in complexes with one another: ADORA2A, EPO [PMID 14734786].
- Found in complexes with one another: ADORA2A, EREG [PMID 14734786].
- Found in complexes with one another: ADORA2A, FASLG [PMID 14734786].
- Found in complexes with one another: ADORA2A, FGF1 [PMID 14734786].
- Found in complexes with one another: ADORA2A, FGF10 [PMID 14734786].
- Found in complexes with one another: ADORA2A, FGF11 [PMID 14734786].
- Found in complexes with one another: ADORA2A, FGF13 [PMID 14734786].
- Found in complexes with one another: ADORA2A, FGF14 [PMID 14734786].
- Found in complexes with one another: ADORA2A, FGF16 [PMID 14734786].
- Found in complexes with one another: ADORA2A, FGF17 [PMID 14734786].
- Found in complexes with one another: ADORA2A, FGF18 [PMID 14734786].
- Found in complexes with one another: ADORA2A, FGF19 [PMID 14734786].
- Found in complexes with one another: ADORA2A, FGF2 [PMID 14734786].
- Found in complexes with one another: ADORA2A, FGF20 [PMID 14734786].
- Found in complexes with one another: ADORA2A, FGF21 [PMID 14734786].
- Found in complexes with one another: ADORA2A, FGF22 [PMID 14734786].
- Found in complexes with one another: ADORA2A, FGF23 [PMID 14734786].
- Found in complexes with one another: ADORA2A, FGF3 [PMID 14734786].
- Found in complexes with one another: ADORA2A, FGF4 [PMID 14734786].
- Found in complexes with one another: ADORA2A, FGF5 [PMID 14734786].
- Found in complexes with one another: ADORA2A, FGF6 [PMID 14734786].
- Found in complexes with one another: ADORA2A, FGF7 [PMID 14734786].
- Found in complexes with one another: ADORA2A, FGF8 [PMID 14734786].
- Found in complexes with one another: ADORA2A, FGF9 [PMID 14734786].
- Found in complexes with one another: ADORA2A, FSHB [PMID 14734786].
- Found in complexes with one another: ADORA2A, GAL [PMID 14734786].
- Found in complexes with one another: ADORA2A, GAST [PMID 14734786].
- Found in complexes with one another: ADORA2A, GCG [PMID 14734786].
- Found in complexes with one another: ADORA2A, GDF10 [PMID 14734786].
- Found in complexes with one another: ADORA2A, GDF11 [PMID 14734786].
- Found in complexes with one another: ADORA2A, GDF2 [PMID 14734786].
- Found in complexes with one another: ADORA2A, GDF3 [PMID 14734786].
- Found in complexes with one another: ADORA2A, GDF5 [PMID 14734786].
- Found in complexes with one another: ADORA2A, GDF6 [PMID 14734786].
- Found in complexes with one another: ADORA2A, GDF7 [PMID 14734786].
- Found in complexes with one another: ADORA2A, GDF9 [PMID 14734786].
- Found in complexes with one another: ADORA2A, GDNF [PMID 14734786].
- Found in complexes with one another: ADORA2A, GH1 [PMID 14734786].
- Found in complexes with one another: ADORA2A, GHRH [PMID 14734786].
- Found in complexes with one another: ADORA2A, GIP [PMID 14734786].
- Found in complexes with one another: ADORA2A, GNRH1 [PMID 14734786].
- Found in complexes with one another: ADORA2A, GRP [PMID 14734786].
- Found in complexes with one another: ADORA2A, HBEGF [PMID 14734786].
- Found in complexes with one another: ADORA2A, HGF [PMID 14734786].
- Found in complexes with one another: ADORA2A, IFNA1 [PMID 14734786].
- Found in complexes with one another: ADORA2A, IFNA10 [PMID 14734786].
- Found in complexes with one another: ADORA2A, IFNA13 [PMID 14734786].
- Found in complexes with one another: ADORA2A, IFNA14 [PMID 14734786].
- Found in complexes with one another: ADORA2A, IFNA16 [PMID 14734786].
- Found in complexes with one another: ADORA2A, IFNA17 [PMID 14734786].
- Found in complexes with one another: ADORA2A, IFNA2 [PMID 14734786].
- Found in complexes with one another: ADORA2A, IFNA21 [PMID 14734786].
- Found in complexes with one another: ADORA2A, IFNA4 [PMID 14734786].
- Found in complexes with one another: ADORA2A, IFNA5 [PMID 14734786].
- Found in complexes with one another: ADORA2A, IFNA6 [PMID 14734786].
- Found in complexes with one another: ADORA2A, IFNA7 [PMID 14734786].
- Found in complexes with one another: ADORA2A, IFNA8 [PMID 14734786].
- Found in complexes with one another: ADORA2A, IFNB1 [PMID 14734786].
- Found in complexes with one another: ADORA2A, IFNG [PMID 14734786].
- Found in complexes with one another: ADORA2A, IFNW1 [PMID 14734786].
- Found in complexes with one another: ADORA2A, IGF1 [PMID 14734786].
- Found in complexes with one another: ADORA2A, IGF2 [PMID 14734786].
- Found in complexes with one another: ADORA2A, IHH [PMID 14734786].
- Found in complexes with one another: ADORA2A, IL10 [PMID 14734786].
- Found in complexes with one another: ADORA2A, IL11 [PMID 14734786].
- Found in complexes with one another: ADORA2A, IL12A [PMID 14734786].
- Found in complexes with one another: ADORA2A, IL12B [PMID 14734786].
- Found in complexes with one another: ADORA2A, IL13 [PMID 14734786].
- Found in complexes with one another: ADORA2A, IL15 [PMID 14734786].
- Found in complexes with one another: ADORA2A, IL16 [PMID 14734786].
- Found in complexes with one another: ADORA2A, IL17A [PMID 14734786].
- Found in complexes with one another: ADORA2A, IL18 [PMID 14734786].
- Found in complexes with one another: ADORA2A, IL1A [PMID 14734786].
- Found in complexes with one another: ADORA2A, IL1B [PMID 14734786].
- Found in complexes with one another: ADORA2A, IL3 [PMID 14734786].
- Found in complexes with one another: ADORA2A, IL4 [PMID 14734786].
- Found in complexes with one another: ADORA2A, IL5 [PMID 14734786].
- Found in complexes with one another: ADORA2A, IL6 [PMID 14734786].
- Found in complexes with one another: ADORA2A, IL7 [PMID 14734786].
- Found in complexes with one another: ADORA2A, IL9 [PMID 14734786].
- Found in complexes with one another: ADORA2A, INHA [PMID 14734786].
- Found in complexes with one another: ADORA2A, INHBA [PMID 14734786].
- Found in complexes with one another: ADORA2A, INHBB [PMID 14734786].
- Found in complexes with one another: ADORA2A, INHBC [PMID 14734786].
- Found in complexes with one another: ADORA2A, INHBE [PMID 14734786].
- Found in complexes with one another: ADORA2A, INS [PMID 14734786].
- Found in complexes with one another: ADORA2A, JAG1 [PMID 14734786].
- Found in complexes with one another: ADORA2A, JAG2 [PMID 14734786].
- Found in complexes with one another: ADORA2A, KITLG [PMID 14734786].
- Found in complexes with one another: ADORA2A, KNG1 [PMID 14734786].
- Found in complexes with one another: ADORA2A, LEP [PMID 14734786].
- Found in complexes with one another: ADORA2A, LHB [PMID 14734786].
- Found in complexes with one another: ADORA2A, LIF [PMID 14734786].
- Found in complexes with one another: ADORA2A, LTA [PMID 14734786].
- Found in complexes with one another: ADORA2A, MLN [PMID 14734786].
- Found in complexes with one another: ADORA2A, MSTN [PMID 14734786].
- Found in complexes with one another: ADORA2A, NDP [PMID 14734786].
- Found in complexes with one another: ADORA2A, NGF [PMID 14734786].
- Found in complexes with one another: ADORA2A, NODAL [PMID 14734786].
- Found in complexes with one another: ADORA2A, NPPA [PMID 14734786].
- Found in complexes with one another: ADORA2A, NPY [PMID 14734786].
- Found in complexes with one another: ADORA2A, NRG1 [PMID 14734786].
- Found in complexes with one another: ADORA2A, NRG2 [PMID 14734786].
- Found in complexes with one another: ADORA2A, NRG3 [PMID 14734786].
- Found in complexes with one another: ADORA2A, NRG4 [PMID 14734786].
- Found in complexes with one another: ADORA2A, NTF3 [PMID 14734786].
- Found in complexes with one another: ADORA2A, NTF4 [PMID 14734786].
- Found in complexes with one another: ADORA2A, OXT [PMID 14734786].
- Found in complexes with one another: ADORA2A, PDGFA [PMID 14734786].
- Found in complexes with one another: ADORA2A, PDGFB [PMID 14734786].
- Found in complexes with one another: ADORA2A, POMC [PMID 14734786].
- Found in complexes with one another: ADORA2A, PPY [PMID 14734786].
- Found in complexes with one another: ADORA2A, PRL [PMID 14734786].
- Found in complexes with one another: ADORA2A, PRLH [PMID 14734786].
- Found in complexes with one another: ADORA2A, PYY [PMID 14734786].
- Found in complexes with one another: ADORA2A, SCT [PMID 14734786].
- Found in complexes with one another: ADORA2A, SHH [PMID 14734786].
- Found in complexes with one another: ADORA2A, SST [PMID 14734786].
- Found in complexes with one another: ADORA2A, TAC1 [PMID 14734786].
- Found in complexes with one another: ADORA2A, TAC3 [PMID 14734786].
- Found in complexes with one another: ADORA2A, TGFA [PMID 14734786].
- Found in complexes with one another: ADORA2A, TGFB1 [PMID 14734786].
- Found in complexes with one another: ADORA2A, TGFB2 [PMID 14734786].
- Found in complexes with one another: ADORA2A, TGFB3 [PMID 14734786].
- Found in complexes with one another: ADORA2A, THPO [PMID 14734786].
- Found in complexes with one another: ADORA2A, TNF [PMID 14734786].
- Found in complexes with one another: ADORA2A, TNFSF10 [PMID 14734786].
- Found in complexes with one another: ADORA2A, TRH [PMID 14734786].
- Found in complexes with one another: ADORA2A, TSHB [PMID 14734786].
- Found in complexes with one another: ADORA2A, TXLNA [PMID 14734786].
- Found in complexes with one another: ADORA2A, VEGFA [PMID 14734786].
- Found in complexes with one another: ADORA2A, VEGFB [PMID 14734786].
- Found in complexes with one another: ADORA2A, VEGFC [PMID 14734786].
- Found in complexes with one another: ADORA2A, VEGFD [PMID 14734786].
- Found in complexes with one another: ADORA2A, VIP [PMID 14734786].
- Found in complexes with one another: ADORA2A, WNT1 [PMID 14734786].
- Found in complexes with one another: ADORA2A, WNT10A [PMID 14734786].
- Found in complexes with one another: ADORA2A, WNT10B [PMID 14734786].
- Found in complexes with one another: ADORA2A, WNT11 [PMID 14734786].
- Found in complexes with one another: ADORA2A, WNT16 [PMID 14734786].
- Found in complexes with one another: ADORA2A, WNT2 [PMID 14734786].
- Found in complexes with one another: ADORA2A, WNT2B [PMID 14734786].
- Found in complexes with one another: ADORA2A, WNT3 [PMID 14734786].
- Found in complexes with one another: ADORA2A, WNT3A [PMID 14734786].
- Found in complexes with one another: ADORA2A, WNT4 [PMID 14734786].
- Found in complexes with one another: ADORA2A, WNT5A [PMID 14734786].
- Found in complexes with one another: ADORA2A, WNT5B [PMID 14734786].
- Found in complexes with one another: ADORA2A, WNT6 [PMID 14734786].
- Found in complexes with one another: ADORA2A, WNT7A [PMID 14734786].
- Found in complexes with one another: ADORA2A, WNT7B [PMID 14734786].
- Found in complexes with one another: ADORA2A, WNT8A [PMID 14734786].
- Found in complexes with one another: ADORA2A, WNT8B [PMID 14734786].
- Found in complexes with one another: ADORA2A, WNT9A [PMID 14734786].
- Found in complexes with one another: ADORA2A, WNT9B [PMID 14734786].
- Found in complexes with one another: ADORA2B, GNAI1, GNB3, GNGT2 [PMID 14734786].
- Found in complexes with one another: ADORA2B, GNAI2, GNB5 [PMID 14734786].
- Found in complexes with one another: ADORA2B, AGT [PMID 14734786].
- Found in complexes with one another: ADORA2B, AREG [PMID 14734786].
- Found in complexes with one another: ADORA2B, AVP [PMID 14734786].
- Found in complexes with one another: ADORA2B, BDNF [PMID 14734786].
- Found in complexes with one another: ADORA2B, BMP10 [PMID 14734786].
- Found in complexes with one another: ADORA2B, BMP15 [PMID 14734786].
- Found in complexes with one another: ADORA2B, BMP2 [PMID 14734786].
- Found in complexes with one another: ADORA2B, BMP3 [PMID 14734786].
- Found in complexes with one another: ADORA2B, BMP4 [PMID 14734786].
- Found in complexes with one another: ADORA2B, BMP5 [PMID 14734786].
- Found in complexes with one another: ADORA2B, BMP6 [PMID 14734786].
- Found in complexes with one another: ADORA2B, BMP7 [PMID 14734786].
- Found in complexes with one another: ADORA2B, BMP8B [PMID 14734786].
- Found in complexes with one another: ADORA2B, BTC [PMID 14734786].
- Found in complexes with one another: ADORA2B, CALCA [PMID 14734786].
- Found in complexes with one another: ADORA2B, CALCB [PMID 14734786].
- Found in complexes with one another: ADORA2B, CCK [PMID 14734786].
- Found in complexes with one another: ADORA2B, CD40LG [PMID 14734786].
- Found in complexes with one another: ADORA2B, CD80 [PMID 14734786].
- Found in complexes with one another: ADORA2B, CD86 [PMID 14734786].
- Found in complexes with one another: ADORA2B, CGA [PMID 14734786].
- Found in complexes with one another: ADORA2B, CRH [PMID 14734786].
- Found in complexes with one another: ADORA2B, CSF2 [PMID 14734786].
- Found in complexes with one another: ADORA2B, CSF3 [PMID 14734786].
- Found in complexes with one another: ADORA2B, CXCL8 [PMID 14734786].
- Found in complexes with one another: ADORA2B, DBI [PMID 14734786].
- Found in complexes with one another: ADORA2B, DHH [PMID 14734786].
- Found in complexes with one another: ADORA2B, DLL1 [PMID 14734786].
- Found in complexes with one another: ADORA2B, DLL3 [PMID 14734786].
- Found in complexes with one another: ADORA2B, DLL4 [PMID 14734786].
- Found in complexes with one another: ADORA2B, EDN1 [PMID 14734786].
- Found in complexes with one another: ADORA2B, EDN2 [PMID 14734786].
- Found in complexes with one another: ADORA2B, EDN3 [PMID 14734786].
- Found in complexes with one another: ADORA2B, EGF [PMID 14734786].
- Found in complexes with one another: ADORA2B, EPO [PMID 14734786].
- Found in complexes with one another: ADORA2B, EREG [PMID 14734786].
- Found in complexes with one another: ADORA2B, FASLG [PMID 14734786].
- Found in complexes with one another: ADORA2B, FGF1 [PMID 14734786].
- Found in complexes with one another: ADORA2B, FGF10 [PMID 14734786].
- Found in complexes with one another: ADORA2B, FGF11 [PMID 14734786].
- Found in complexes with one another: ADORA2B, FGF13 [PMID 14734786].
- Found in complexes with one another: ADORA2B, FGF14 [PMID 14734786].
- Found in complexes with one another: ADORA2B, FGF16 [PMID 14734786].
- Found in complexes with one another: ADORA2B, FGF17 [PMID 14734786].
- Found in complexes with one another: ADORA2B, FGF18 [PMID 14734786].
- Found in complexes with one another: ADORA2B, FGF19 [PMID 14734786].
- Found in complexes with one another: ADORA2B, FGF2 [PMID 14734786].
- Found in complexes with one another: ADORA2B, FGF20 [PMID 14734786].
- Found in complexes with one another: ADORA2B, FGF21 [PMID 14734786].
- Found in complexes with one another: ADORA2B, FGF22 [PMID 14734786].
- Found in complexes with one another: ADORA2B, FGF23 [PMID 14734786].
- Found in complexes with one another: ADORA2B, FGF3 [PMID 14734786].
- Found in complexes with one another: ADORA2B, FGF4 [PMID 14734786].
- Found in complexes with one another: ADORA2B, FGF5 [PMID 14734786].
- Found in complexes with one another: ADORA2B, FGF6 [PMID 14734786].
- Found in complexes with one another: ADORA2B, FGF7 [PMID 14734786].
- Found in complexes with one another: ADORA2B, FGF8 [PMID 14734786].
- Found in complexes with one another: ADORA2B, FGF9 [PMID 14734786].

Genes (224): ADORA1, ADORA2A, ADORA2B, AGT, AGTR1, AGTR2, AREG, AVP, BDNF, BMP10, BMP15, BMP2, BMP3, BMP4, BMP5, BMP6, BMP7, BMP8B, BTC, CALCA, CALCB, CCK, CD40LG, CD80, CD86, CGA, CRH, CSF2, CSF3, CXCL8, CXCR1, CXCR2, DBI, DHH, DLL1, DLL3, DLL4, DRD1, DRD2, DRD3, DRD4, DRD5, EDN1, EDN2, EDN3, EGF, EPO, EREG, FASLG, FGF1, FGF10, FGF11, FGF13, FGF14, FGF16, FGF17, FGF18, FGF19, FGF2, FGF20, FGF21, FGF22, FGF23, FGF3, FGF4, FGF5, FGF6, FGF7, FGF8, FGF9, FSHB, FZD1, FZD10, FZD2, FZD3, FZD4, FZD5, FZD6, FZD7, FZD8, FZD9, GAL, GAST, GCG, GDF10, GDF11, GDF2, GDF3, GDF5, GDF6, GDF7, GDF9, GDNF, GH1, GHRH, GIP, GNAI1, GNAI2, GNB3, GNB5, GNGT2, GNRH1, GRM1, GRM2, GRM3, GRM4, GRM5, GRM6, GRM7, GRM8, GRP, HBEGF, HGF, IFNA1, IFNA10, IFNA13, IFNA14, IFNA16, IFNA17, IFNA2, IFNA21, IFNA4, IFNA5, IFNA6, IFNA7, IFNA8, IFNB1, IFNG, IFNW1, IGF1, IGF2, IHH, IL10, IL11, IL12A, IL12B, IL13, IL15, IL16, IL17A, IL18, IL1A, IL1B, IL3, IL4, IL5, IL6, IL7, IL9, INHA, INHBA, INHBB, INHBC, INHBE, INS, JAG1, JAG2, KITLG, KNG1, LEP, LHB, LIF, LTA, MLN, MSTN, NDP, NGF, NODAL, NPPA, NPY, NRG1, NRG2, NRG3, NRG4, NTF3, NTF4, OXT, PDGFA, PDGFB, POMC, PPY, PRL, PRLH, PYY, SCT, SHH, SMO, SST, TAC1, TAC3, TGFA, TGFB1, TGFB2, TGFB3, THPO, TNF, TNFSF10, TRH, TSHB, TXLNA, VEGFA, VEGFB, VEGFC, VEGFD, VIP, WNT1, WNT10A, WNT10B, WNT11, WNT16, WNT2, WNT2B, WNT3, WNT3A, WNT4, WNT5A, WNT5B, WNT6, WNT7A, WNT7B, WNT8A, WNT8B, WNT9A, WNT9B